mitotic spindle assembly checkpoint protein MAD2
KEGG ortholog K02537
Symbol: MAD2

Pathways
- Cell cycle (map04110)
- Cell cycle - yeast (map04111)
- Meiosis - yeast (map04113)
- Oocyte meiosis (map04114)
- Progesterone-mediated oocyte maturation (map04914)
- Human T-cell leukemia virus 1 infection (map05166)

Functional classification
- KEGG Orthology (KO) > Brite Hierarchies > Protein families: genetic information processing > Chromosome and associated proteins
- Chromosome and associated proteins > Eukaryotic type > Centromeric chromatin formation proteins > SAC (spindle assembly checkpoint) factors > Core SAC proteins

Genes in model organisms
- Homo sapiens (human): MAD2L1
- Mus musculus (house mouse): Mad2l1
- Drosophila melanogaster (fruit fly): mad2
- Caenorhabditis elegans (nematode): mdf-2
- Saccharomyces cerevisiae (budding yeast): MAD2
- Arabidopsis thaliana (thale cress): MAD2
- Rattus norvegicus (rat): Mad2l1
- Danio rerio (zebrafish): mad2l1
- Schizosaccharomyces pombe (fission yeast): mad2
- Oryza sativa japonica (Japanese rice): 4336215

References
- Lau DT and Murray AW. Mad2 and Mad3 cooperate to arrest budding yeast in mitosis. Curr Biol 22:180-90 (2012) doi:10.1016/j.cub.2011.12.029
- Mapelli M et al. Determinants of conformational dimerization of Mad2 and its inhibition by p31comet. EMBO J 25:1273-84 (2006) doi:10.1038/sj.emboj.7601033
- Li Y and Benezra R. Identification of a human mitotic checkpoint gene: hsMAD2. Science 274:246-8 (1996) PMID:8824189
